Pathway: S-adenosylmethioninamine biosynthesis
Organism: Thermoplasma volcanium (strain ATCC 51530 / DSM 4299 / JCM 9571 / NBRC 15438 / GSS1)

Class: Amine and polyamine biosynthesis

Sub-pathway: S-adenosylmethioninamine from S-adenosyl-L-methionine
Step 1 of 1: S-adenosylmethionine decarboxylase proenzyme, gene speH (TV0407), UniProt Q97BP8, EC 4.1.1.50
  S-adenosyl-L-methionine + H(+) = S-adenosyl 3-(methylsulfanyl)propylamine + CO2 [RHEA:15981]
  Cofactors: pyruvate
  Function: Catalyzes the decarboxylation of S-adenosylmethionine to S-adenosylmethioninamine (dcAdoMet), the propylamine donor required for the synthesis of the polyamines spermine and spermidine from the diamine putrescine.
  Evidence for the pathway: by sequence model
